E3 ubiquitin-protein ligase RNF138
KEGG ortholog K10668
Symbol: RNF138
EC: 2.3.2.27

Functional classification
KEGG Orthology (KO) > Brite Hierarchies > Protein families: genetic information processing > Ubiquitin system
Enzymes > 2. Transferases > 2.3  Acyltransferases > 2.3.2  Aminoacyltransferases > 2.3.2.27  RING-type E3 ubiquitin transferase
Ubiquitin system > Ubiquitin ligases (E3) > Single Ring-finger type E3 > Other single Ring-finger type E3

Genes in model organisms
Homo sapiens (human): RNF138
Mus musculus (house mouse): Rnf138, Rnf138rt1
Rattus norvegicus (rat): Rnf138l1, Rnf138

References
Yamada M et al. NARF, an nemo-like kinase (NLK)-associated ring finger protein regulates the ubiquitylation and degradation of T cell factor/lymphoid enhancer factor (TCF/LEF). J Biol Chem 281:20749-60 (2006) doi:10.1074/jbc.M602089200
